Relations of Homo sapiens MIR205 in Comparative Toxicogenomics Database, through Pathway Commons
This database curates links between chemicals and genes. Its gene-to-gene pairs are inferred by rule, often only because both genes are linked to the same chemical, so the cited papers may not show a direct effect.

MIR205 controls expression of BAX [PMID 29464002]; BCL2 [PMID 29464002]; LRP1 [PMID 30923833]; PINK1 [PMID 34078833].
MIR205 has its expression controlled by KRAS [PMID 27510461]; TP53 [PMID 21292642].
MIR205 is affected by 4,4'-sulfonyldiphenol [PMID 31601247]; Arsenic [PMID 25586904]; Copper [PMID 30923833]; Lactic Acid [PMID 30851411]; Resveratrol [PMID 20637737]; Zinc deficiency [PMID 22171008, 22689922]; arsenite(3-) [PMID 22728250]; bisphenol A [PMID 24586524, 28238728, 29027980, 33476716]; cadmium dichloride [PMID 27510461]; chloropicrin [PMID 26352163]; decabromodiphenyl ether [PMID 34166751]; paraquat [PMID 28619522]; potassium bromate [PMID 30559759]; sodium arsenite [PMID 24431212, 24896083, 27054085, 32068019, 34032870]; sodium dodecyl sulfate [PMID 31734321].